Relations of Homo sapiens SETBP1 in Comparative Toxicogenomics Database, through Pathway Commons
This database curates links between chemicals and genes. Its gene-to-gene pairs are inferred by rule, often only because both genes are linked to the same chemical, so the cited papers may not show a direct effect.

SETBP1 has its expression controlled by NOG [PMID 27188386]; TGFB1 [PMID 30165855].
SETBP1 has its state changed by CXCL8 [PMID 25435355, 28238931]; HSPA1A [PMID 25435355, 31730894].
SETBP1 is affected by (-)-demecolcine [PMID 23649840]; 17alpha-ethynylestradiol [PMID 20170705, 26865667]; 17beta-estradiol [PMID 30165855]; 4,4'-sulfonyldiphenol [PMID 31601247]; Delta(9)-tetrahydrocannabinol [PMID 29691375]; FR900359 [PMID 37730182]; Selenium [PMID 19244175]; Vincristine [PMID 23649840]; Vitamin E [PMID 19244175]; aflatoxin B1 [PMID 22100608, 27153756, 30157460]; aristolochic acid A [PMID 33212167]; atrazine [PMID 22378314]; benzo[a]pyrene [PMID 20106945, 25435355, 26001963, 27901495]; benzo[a]pyrene diol epoxide I [PMID 19150397]; benzo[e]pyrene [PMID 30157460]; bisphenol A [PMID 20170705, 25047013, 25181051, 31601247]; butanal [PMID 26079696]; cisplatin [PMID 27392435]; copper(II) oxide [PMID 22077320]; dexamethasone [PMID 25047013]; dorsomorphin [PMID 27188386]; doxorubicin [PMID 29803840]; endosulfan [PMID 26615145]; ethyl methanesulfonate [PMID 23649840]; formaldehyde [PMID 23416264, 23649840].
SETBP1 is affected by fulvestrant [PMID 31601247]; genistein [PMID 26865667]; methapyrilene [PMID 30157460]; methyl methanesulfonate [PMID 23649840, 26011545]; methylmercury chloride [PMID 28001369]; pentanal [PMID 26079696]; perfluorohexanesulfonic acid [PMID 25812627]; perfluorononanoic acid [PMID 25812627]; perfluorooctane-1-sulfonic acid [PMID 25812627]; perfluorooctanoic acid [PMID 25812627]; potassium chromate [PMID 22714537]; silicon dioxide [PMID 25895662]; trichostatin A [PMID 24935251, 26272509, 27188386]; tris(2-butoxyethyl) phosphate [PMID 29024780]; valproic acid [PMID 28001369, 29154799, 29427782]; zoledronic acid [PMID 24714768].